monomethylarsonic acid
Rattus norvegicus, Comparative Toxicogenomics Database, MeSH C020300

Monomethylarsonic acid results in increased expression of mRNA:
- Casp3, Ccnd1, Ccne1, Cdh1, Cdh2, Cyp1a2, Cyp2b1, Cyp2c11, Faslg, Gjb1, Gsta2, Gstp1, Igf1r, Itih3, Mdm2, Ogg1, Pcna, Prkca, Tgfbr2 (PMID 17481689)
- Abcb1a, Abcc1, Abcc2, Abcc3, Gstm1, Gstp1 (PMID 16436460)
- Sod1, Sod2 (PMID 24091636)

Monomethylarsonic acid results in decreased expression of mRNA:
- Cdkn1a, Dnmt1, Krt18, Msh2, Tnfrsf1a (PMID 17481689)
- Hmox1, Pten (PMID 24091636)
- Gsta2 (PMID 16436460)

Monomethylarsonic acid results in increased expression of protein:
- Abcb1a, Abcc1, Abcc2, Abcc3, Gstm1, Gstp1 (PMID 16436460)

Monomethylarsonic acid results in decreased expression of protein:
- Gsta2 (PMID 16436460)

Interactions in context:
- CASP3 protein affects the susceptibility to monomethylarsonic acid (PMID 15963344)
- [monomethylarsonic acid co-treated with Buthionine Sulfoximine] results in increased activity of CASP3 protein (PMID 15963344)
- [CAT protein results in decreased oxidation of monomethylarsonous acid] which results in decreased chemical synthesis of monomethylarsonic acid (PMID 18619986)
- [monomethylarsonic acid co-treated with Diethylnitrosamine] results in increased expression of CYP2B1 mRNA (PMID 12115560)
- [monomethylarsonic acid co-treated with Diethylnitrosamine] results in increased expression of CYP2B1 protein (PMID 12115560)
- [monomethylarsonic acid co-treated with Diethylnitrosamine] results in increased expression of CYP2B2 mRNA (PMID 12115560)
- SLC2A1 protein results in increased import of monomethylarsonic acid (PMID 17064664)

Effects on cell and tissue processes:
- monomethylarsonic acid results in increased cell migration, in Liver, Epithelial Cells, Cell Line (PMID 24091636)
- monomethylarsonic acid results in increased cellular response to DNA damage stimulus, in Liver, Epithelial Cells, Cell Line (PMID 24091636)
